ZNF148 (zinc finger protein 148)
Homo sapiens, CollecTRI

Content: signed transcription factor to target gene interactions collected from curated and text-mined resources

Activated targets (7):
- MMP3 (matrix metallopeptidase 3): DoRothEA-A, ExTRI, HTRI, TRRUST; PMID 15003528, 19275880
- GAST (gastrin): ExTRI, TRRUST; PMID 10448078, 15613302, 8943318, 9144414, 9268691
- CXCL5 (C-X-C motif chemokine ligand 5): CytReg, DoRothEA-A, ExTRI, HTRI, TRRUST; PMID 11559712
- GATA1 (GATA binding protein 1): ExTRI, NTNU curated; PMID 18250154, 19723625
- RNLS (renalase, FAD dependent amine oxidase): DoRothEA-A; PMID 25295465
- STAT1 (signal transducer and activator of transcription 1): ExTRI, GEREDB, NTNU curated; PMID 14654702
- CDKN1A (cyclin dependent kinase inhibitor 1A): ExTRI, NTNU curated; PMID 10066455, 10899165, 12840224, 16952553, 22214764

Repressed targets (5):
- CDKN2A (cyclin dependent kinase inhibitor 2A): ExTRI, NTNU curated, TRRUST; PMID 19583777, 20230874
- ENO3 (enolase 3): GEREDB; PMID 9925940
- ITGAM (integrin subunit alpha M): ExTRI, GEREDB, TFactS; PMID 12393719
- SOX18 (SRY-box transcription factor 18): ExTRI, NTNU curated, SIGNOR, TRRUST; PMID 18496767
- VIM (vimentin): ExTRI, TRRUST; PMID 10777586, 12771217, 14712222, 17663720, 20230874

Targets with no sign in the literature, counted as activated by default (19):
- ADORA2A (adenosine A2a receptor): NTNU curated, TRRUST; PMID 20666933
- ATM (ATM serine/threonine kinase): ExTRI; PMID 17560543
- BAK1 (BCL2 antagonist/killer 1): ExTRI; PMID 20850481
- CISH (cytokine inducible SH2 containing protein): ExTRI; PMID 18250154
- COL1A2 (collagen type I alpha 2 chain): ExTRI; PMID 9030551
- EPB41 (erythrocyte membrane protein band 4.1): ExTRI; PMID 19723625
- GHR (growth hormone receptor): ExTRI; PMID 16621236
- IAPP (islet amyloid polypeptide): ExTRI; PMID 16384873
- IFNG (interferon gamma): ExTRI; PMID 14654702
- IRS2 (insulin receptor substrate 2): DoRothEA-A, ExTRI, HTRI, TRRUST; PMID 19875459
- NFYA (nuclear transcription factor Y subunit alpha): ExTRI; PMID 18496767
- OAS1 (2'-5'-oligoadenylate synthetase 1): ExTRI; PMID 16825291
- ODC1 (ornithine decarboxylase 1): ExTRI, TRRUST; PMID 10448078, 9685330
- PDGFRA (platelet derived growth factor receptor alpha): ExTRI; PMID 15635072
- PKD1 (polycystin 1, transient receptor potential channel interacting): ExTRI; PMID 15770226
- SPI1 (Spi-1 proto-oncogene): ExTRI; PMID 24549639
- SPMAP2 (sperm microtubule associated protein 2): ExTRI; PMID 19723625
- TP53 (tumor protein p53): ExTRI; PMID 22214764
- ZNF148 (zinc finger protein 148): ExTRI; PMID 11322790, 12622418
